Pathway figure: Anti-Obesity Sodium Tungstate Treatment Triggers Axonal and Glial Plasticity in Hypothalamic Feeding Centers
Paper: Anti-Obesity Sodium Tungstate Treatment Triggers Axonal and Glial Plasticity in Hypothalamic Feeding Centers. Marta Amigó-Correig, et al. PLoS One. 2012;7(7):e39087. PMC3389016, Figure 3
Text mining of the figure suggests these Homo sapiens genes: PRPH, NEFM, TRIB1, STAT3, PDHX, MAP2K1, PDLIM1, DLD, KSR2, PDK2, SP1, DLAT, PDHB, SLC2A4, ASAH1, FARSB, RPL18, CLIC4, ACTB, RPS12, HPCAL1, RPS18, VDAC2, ARC, MT3

Caption: (A) Ingenuity Pathways analysis: representative analysis of ARC identified proteins in obese mice (for protein details, see ). The network consists of 35 nodes and includes 9 differentially expressed proteins identified by our MS/MS spectra (in red). Note the interactions of GFAP and NEFM (discontinuous circles) with MAPK and STAT3 (black circles). All the identified proteins appeared in the network map. (B) Representative western blot of hypothalamic proteins taken from rats fasted for 8 h, and treated with 10 µg of sodium tungstate (W) via icv (n = 6), and western blot quantification. Tissues were collected 5 and 15 min after treatment. *p<0.05 vs. untreated rats. The leptin signaling pathway was activated in the hypothalamus of sodium tungstate-treated animals as soon as 5 minutes after icv injection, showing changes in the phosphorylation state of STAT3 and MAPK, in accordance with Ingenuity Pathways results.
